# Search TCDB: (Transporter Classification Database)

(?)
Home
Contents
Superfamilies
TC-System
HELP
TCDB is operated by the
Saier Lab Bioinformatics Group
View All Superfamilies
Viroporin-2 Superfamily
1.A.57
-
The Human SARS Coronavirus Viroporin (SARS-VP) Family
1.A.117
-
The Coronavirus Membrane Matrix-Protein (M-Protein) Family